MNXR135339: reaction in the MetaNetX namespace

Reaction: 4,5-Dihydro-5,5-dimethyl-4-(3-oxobutyl)furan-2(3H)-onehexanoate (MNXM14675) = 1,6,6-trimethyl-2,7-dioxabicyclo[3.2.2]nonan-3-one (MNXM2762) + H2O (WATER)
Not balanced or not checked.

The same reaction in each source database:
- ModelSEED rxn06732: H2O + 1,6,6-Trimethyl-2,7-dioxabicyclo[3.2.2]nonan-3-one = 4,5-Dihydro-5,5-dimethyl-4-(3-oxobutyl)furan-2(3H)-onehexanoate
